# AAur_0050 regulon

Organism: Arthrobacter aurescens TC1
Source: RegPrecise 3
Regulator type: Transcription factor
Size: 5 genes in 2 operons
Method: comparative genomics reconstruction; positions are relative to the first gene's start codon

Regulated operons:
Operon COG1540-COG2814-alhB-alhC
  Site: GATTGTTGAACAATC at -141 (score 5.8)
  COG1540 (AAur_0051): Uncharacterized proteins, homologs of lactam utilization protein B
  COG2814 (AAur_0052): Major facilitator superfamily transporter
  alhB (AAur_0053): Putative allophanate hydrolase 2, subunit 1 (EC 3.5.1.54)
  alhC (AAur_0054): Urea carboxylase (EC 6.3.4.6)
Operon AAur_0050
  Site: GATTGTTCAACAATC at -55 (score 5.8)
  AAur_0050: Transcriptional regulator, GntR family

Regulator family: GntR/Others
Regulator locus tag: AAur_0050
Regulog: AAur_0050 - Micrococcineae
